One lipid class (a kind of beta-D-galactosyl-(1->3)-N-acetyl-beta-D-galactosaminyl-(1->4)-[alpha-N-glycoloylneuraminosyl-(2->3)]-beta-D-galactosyl-(1->3)-N-acetyl-beta-D-galactosaminyl-(1->4)-beta-D-galactosyl-(1->4)-beta-D-glucosyl-(11')-ceramide(1-)), from SwissLipids.
SMILES: O[C@H]1[C@H]([C@H](O[C@H]([C@@H]1O)O[C@@H]2[C@H](O[C@@H](OC[C@@H]([C@@H](CCCCCCCCCCCCCCC)O)NC(=O)*)[C@@H]([C@H]2O)O)CO)CO)O[C@H]3[C@@H]([C@H]([C@@H](O)[C@H](O3)CO)O[C@@H]4O[C@@H]([C@@H]([C@@H]([C@H]4O)O[C@]5(O[C@]([C@@H]([C@H](C5)O)NC(CO)=O)([C@@H]([C@@H](CO)O)O)[H])C([O-])=O)O[C@H]6[C@@H]([C@H]([C@@H](O)[C@H](O6)CO)O[C@H]7[C@@H]([C@@H](O)[C@H]([C@H](O7)CO)O)O)NC(C)=O)CO)NC(C)=O

This is Ganglioside GalGalNAc-GM1b(NeuGc)(d18:0).